TLR and NFKB signaling disrupted by PID
Toll-like receptor signaling in primary immune deficiencies. Paul J. Maglione, et al. Ann N Y Acad Sci. ;1356(1):1-21. PMC4629506, Figure 1

TLR and NF-κB signaling disrupted by PID. The canonical NF-κB pathway is utilized by numerous immunologic receptors, including the IL-R family, TLRs, and TACI. Signal transduction is mediated through an IKK complex that results in phosphorylation and degradation of IκBα, allowing for nuclear localization of NF-κB. TLR3 signals through TRIF to both activate the canonical NF-κB pathway and induce type I interferon production through IRF3. Genes in which mutations cause known PID are in bold type. Figure courtesy of Courtney A. McKenna © 2015 Mount Sinai Health System.

Possible Homo sapiens genes, matched automatically to the figure's text: MYD88, IRAK4, IRAK1, IRAK2, TRAF6, TAB2, TAB3, TRAF3, TBK1, IRF3
